Ortholog: serine/threonine-protein phosphatase 2A regulatory subunit B'
KEGG ortholog K11584
Symbol: PPP2R5

[Pathways]
mRNA surveillance pathway (map03015)
Sphingolipid signaling pathway (map04071)
Cell cycle (map04110)
Meiosis - yeast (map04113)
Oocyte meiosis (map04114)
PI3K-Akt signaling pathway (map04151)
AMPK signaling pathway (map04152)
Adrenergic signaling in cardiomyocytes (map04261)
Cornified envelope formation (map04382)
T cell receptor signaling pathway (map04660)
Dopaminergic synapse (map04728)
Human papillomavirus infection (map05165)

[Diseases]
Autosomal dominant intellectual developmental disorder (H00773)
Houge-Janssens syndrome (H02632)

[Functional classification]
KEGG Orthology (KO) > Brite Hierarchies > Protein families: metabolism > Protein phosphatases and associated proteins
KEGG Orthology (KO) > Brite Hierarchies > Protein families: genetic information processing > Messenger RNA biogenesis
KEGG Orthology (KO) > Brite Hierarchies > Protein families: genetic information processing > Chromosome and associated proteins
Protein phosphatases and associated proteins > Protein serine/threonine phosphatases > Phosphoprotein phosphatases (PPPs) > Protein phosphatase-2 (PP2A) > Regulatory subunits
Messenger RNA biogenesis > Eukaryotic type > mRNA surveillance and transport factors > Surveillance factors > Protein phosphatase 2A
Chromosome and associated proteins > Eukaryotic type > Centromeric chromatin formation proteins > Other centromeric chromatin formation proteins > PP2A (protein phosphatase 2A)

[Genes in model organisms]
Homo sapiens (human): PPP2R5A, PPP2R5B, PPP2R5C, PPP2R5D, PPP2R5E
Mus musculus (house mouse): Ppp2r5d, Ppp2r5b, Ppp2r5a, Ppp2r5c, Ppp2r5e
Drosophila melanogaster (fruit fly): CG32568, wdb, wrd
Caenorhabditis elegans (nematode): pptr-2, pptr-1
Saccharomyces cerevisiae (budding yeast): RTS1
Arabidopsis thaliana (thale cress): AT1G13460, ATB'_BETA, AT3G21650, AT3G26020, ATB'_DELTA, AT3G54930, ATB'_GAMMA, ATB'_ALPHA, AT5G25510
Rattus norvegicus (rat): Ppp2r5e, Ppp2r5b, Ppp2r5a, Ppp2r5d, Ppp2r5c
Danio rerio (zebrafish): ppp2r5ca, ppp2r5eb, ppp2r5ea, ppp2r5d, ppp2r5cb, ppp2r5b, ppp2r5a
Schizosaccharomyces pombe (fission yeast): par1, par2
Oryza sativa japonica (Japanese rice): 4323870, 4333730, 4334757, 4336207, 4337970, 4339558, 4342912, 4344549, 4347742

[Cross-references]
GO: 0008601

[References]
Lechward K et al. Protein phosphatase 2A: variety of forms and diversity of functions. Acta Biochim Pol 48:921-33 (2001)
Sontag E. Protein phosphatase 2A: the Trojan Horse of cellular signaling. Cell Signal 13:7-16 (2001) doi:10.1016/S0898-6568(00)00123-6
McCright B and Virshup DM. Identification of a new family of protein phosphatase 2A regulatory subunits. J Biol Chem 270:26123-8 (1995) PMID:7592815
